2,3,4,2',3',4'-hexachlorobiphenyl
Rattus norvegicus, Comparative Toxicogenomics Database, MeSH C014218

Interactions in context:
- 2,3,4,2',3',4'-hexachlorobiphenyl binds to and results in decreased activity of AHR protein (PMID 16601080)
- 2,3,4,2',3',4'-hexachlorobiphenyl analog inhibits the reaction [Dihydrotestosterone binds to AR protein] (PMID 11906248)
